Pathway: chorismate biosynthesis
Organism: Francisella tularensis subsp. holarctica (strain FTNF002-00 / FTA)

Class: Metabolic intermediate biosynthesis

Sub-pathway: chorismate from D-erythrose 4-phosphate and phosphoenolpyruvate
Step 2 of 7: 3-dehydroquinate synthase, gene aroB (FTA_0847), UniProt A7NBH0, EC 4.2.3.4
  7-phospho-2-dehydro-3-deoxy-D-arabino-heptonate = 3-dehydroquinate + phosphate [RHEA:21968]
  Cofactors: Co(2+), Zn(2+), NAD(+)
  Location: Cytoplasm
  Function: Catalyzes the conversion of 3-deoxy-D-arabino-heptulosonate 7-phosphate (DAHP) to dehydroquinate (DHQ).
  Evidence for the pathway: by sequence model
Step 3 of 7: 3-dehydroquinate dehydratase, gene aroQ (FTA_1679), UniProt A7NDV1, EC 4.2.1.10
  3-dehydroquinate = 3-dehydroshikimate + H2O [RHEA:21096]
  Function: Catalyzes a trans-dehydration via an enolate intermediate.
  Evidence for the pathway: by sequence model
Step 5 of 7: Shikimate kinase, gene aroK (FTA_0846), UniProt A7NBG9, EC 2.7.1.71
  shikimate + ATP = 3-phosphoshikimate + ADP + H(+) [RHEA:13121]
  Cofactors: Mg(2+)
  Location: Cytoplasm
  Function: Catalyzes the specific phosphorylation of the 3-hydroxyl group of shikimic acid using ATP as a cosubstrate.
  Evidence for the pathway: by sequence model
Step 7 of 7: Chorismate synthase, gene aroC (FTA_0400), UniProt A7NA74, EC 4.2.3.5
  5-O-(1-carboxyvinyl)-3-phosphoshikimate = chorismate + phosphate [RHEA:21020]
  Cofactors: FMNH2
  Function: Catalyzes the anti-1,4-elimination of the C-3 phosphate and the C-6 proR hydrogen from 5-enolpyruvylshikimate-3-phosphate (EPSP) to yield chorismate, which is the branch point compound that serves as the starting substrate for the three terminal pathways of aromatic amino acid biosynthesis. This reaction introduces a second double bond into the aromatic ring system.
  Evidence for the pathway: by sequence model
